MIR564 (Homo sapiens): relations recorded in Comparative Toxicogenomics Database

MIR564 is affected by 17beta-estradiol [PMID 22113133]; benzo[a]pyrene [PMID 27901495]; bisphenol A [PMID 30903817]; progesterone [PMID 22950660].